CAMKMT: pathway-derived functional interactions
Reactome functional interaction network. Organism: Homo sapiens.

CAMKMT is functionally linked, without direction, to [same reaction] CALM3.